TNIK (TRAF2 and NCK interacting kinase)
Homo sapiens, PhosphoSitePlus regulatory sites

Protein type: EC 2.7.11.1; KINASE; Kinase, protein; Protein kinase, STE; Protein kinase, Ser/Thr (non-receptor)
UniProt: Q9UKE5

Modified sites with a known effect (1):
- S764 phosphorylation: RTRVRANsKSEGSPV | function: activity, induced; intracellular localization | process: cell growth, induced; transcription, induced | PMID 20530691; 30901730
